Organism: Homo sapiens

Receptors in cell-cell communication lists:
- CHRM1 (Muscarinic acetylcholine receptor M1): listed by OmniPath ligrecextra; PMID 25176177, 33674322
- CHRM2 (Muscarinic acetylcholine receptor M2): listed by OmniPath ligrecextra; PMID 25176177, 33674322
- CHRM3 (Muscarinic acetylcholine receptor M3): listed by OmniPath ligrecextra; PMID 25176177, 33674322
- CHRM4 (Muscarinic acetylcholine receptor M4): listed by OmniPath ligrecextra; PMID 25176177, 33674322
- CHRM5 (Muscarinic acetylcholine receptor M5): listed by OmniPath ligrecextra; PMID 25176177, 33674322
- CHRNA1+CHRNB1+CHRND+CHRNE: listed by OmniPath ligrecextra; PMID 33674322
- CHRNA1+CHRNB1+CHRND+CHRNG: listed by OmniPath ligrecextra; PMID 33674322
- CHRNA3+CHRNB4: listed by OmniPath ligrecextra
- CHRNA4+CHRNB2: listed by OmniPath ligrecextra; PMID 33674322
- CHRNA7 (Neuronal acetylcholine receptor subunit alpha-7): listed by OmniPath ligrecextra

Ligand: CHAT+SLC5A7